SO3277 regulon
Shewanella oneidensis MR-1, RegPrecise 3

Biological process: Multidrug resistance
Regulator family: TetR
Regulator locus tag: SO3277
Regulog: SO3277 - Shewanellaceae
Regulator type: Transcription factor
Regulation mode: repressor
Size: 3 genes in 2 operons
Method: comparative genomics reconstruction; positions are relative to the first gene's start codon

Regulated operons:
- SO3277. Sites: ACTAGACTTGCTAGTCTAGT at -150 (score 6.5); ACTGGACTGTCTAGTCCATT at -122 (score 6.1). Genes: SO3277 (SO_3277): Transcriptional regulator, TetR family.
- SO3278-SO3279. Sites: AATGGACTAGACAGTCCAGT at -88 (score 6.1); ACTAGACTAGCAAGTCTAGT at -60 (score 6.5). Genes: SO3278 (SO_3278): RND family efflux transporter MFP subunit; SO3279 (SO_3279): acriflavine/multidrug efflux protein, AcrB/AcrD/AcrF family.
